Organism: Homo sapiens

Regulation collected from pathway and interaction resources:
- Signalling regulators without a cited paper, each activates [this gene product]: MYL4, S100A4 [Wang]
- AR (Androgen receptor) regulates transcription of [this gene product] [HTRIdb; PMID 20610535]
- FOXP3 (Forkhead box protein P3) regulates transcription of [this gene product] [HTRIdb; PMID 20554955]

Intercellular roles and location: intracellular, transmembrane

Target: MYO5C
Identifier: Q9NQX4
Protein name: Unconventional myosin-Vc